IL-5 signaling pathway
Mus musculus pathway, WikiPathways WP151
This pathway was inferred from Homo sapiens pathway WP127(r20949)] with a 95% conversion rate.
Classified as: interleukin-5 signaling pathway

Interleukin 5 (IL-5) ligand belongs to the cytokine superfamily. IL-5 is a glycoprotein which belongs to the cytokine superfamily. It possesses the four helical bundle motifs that is conserved among several hematopoietic cytokines. IL-5 plays an important role in the proliferation and differentiation of eosinophils. IL-5 induces terminal maturation of eosinophils, prolongs eosinophils survival by delaying apoptotic death, increases eosinophils adhesion to endothelial cells and enhances eosinophils effector function. IL-5 plays important roles in the pathogenesis of asthma, hypereosinophilic syndromes and eosinophil-dependent inflammatory diseases.

Interactions:
- Il5 -> Il5
- Il5ra -> Csf2rb
- Csf2rb is linked to Jak2
- Jak2 -> Jak2
- Jak2 -> Jak1
- D is linked to D
- D -> Dnm2
- D -> Jak2
- Syk -> Jak2
- Syk -> Lyn
- Unc119 -> Lyn
- D -> Akt1
- D -> Rps6ka1
- D -> Rap1gap
- Vav1 is linked to D
- Vav1 -> Raf1
- Raf1 -> Kras
- Pik3cg -> Ptk2b
- Bax -> Bax (dashed line)
- Shc1 -> Grb2
- D -> Mapk14
- Prkcd -> Prkcd (dashed line)
- D -> Jun
- Nfkb1 -> Nfkb1 (dashed line)
- Alox5 -> Alox5 (dashed line)
- Foxo3 -> Ctnnb1 (dashed line)
- Ctnnb1 is linked to Foxo3
- D -> Syk
- Btk -> Btk
- Map2k2 -> Map2k2

Also drawn, without a connecting line: Pik3r1; Pik3r2; Stat5a

Genes and proteins (68): Atf2, Stat5b, Bax, Itgb2, Gsk3b, Itgam, Crkl, Foxo3, Pik3r1, Hck, Sh2b2, Pik3r2, Csf2rb, Shc2, Cdkn1b, Ptk2b, Ccnd3, Il2rb, Il5ra, Syk, Alox5, Nfkb1, Shc1, Prkcb, Sox4, Dnm2, Map2k2, Jak1, Mapk1, Grb2, Nfkbia, Icam1, Pla2g4a, Socs1, Jun, Stat5a, Unc119, Kras, Ywhaz, Prkcd, Elk1, Hras, Il5, Cbl, Pik3cg, Mapk3, Stat3, Rps6ka1, Rapgef1, Jak2, Ctnnb1, Akt1, Hcls1, Raf1, Ptpn11, Gsk3a, Alox5ap, Btk, Rap1gap, Mapk14, Ptpn6, Stat1, Vav1, Mapk9, Pim1, Sdcbp, Lyn, Rac1

Diagram labels: CY->PM; Accession Number: NetPath 17; PM->NU; Receptor; Ligand; Molecule in the pathway; Proteins in a complex interaction; Enzyme complex; CY->MT; Molecular association; (Protein-protein interaction); Reaction through unknown mechanisms/molecules; Autophosphorylation; Acetylation; Deacetylation; Glycosylation; Methylation; Demethylation; Palmitoylation; Phosphorylation; Dephosphorylation; Proteolytic cleavage; Sumoylation; CY->NU; Desumoylation; Ubiquitination; Deubiquitination; Activation; Inhibition; Recruitment; Control; Translocation; Cytoplasm; Extracellular; Endosome; Endoplasmic reticulum; Golgi apparatus; Mitochondria; Nucleus; Plasma membrane